Possible Homo sapiens genes, matched automatically to the figure's text: EGFR, FRK, 108348016, RELA, SP1, HBEGF, GPER1, CAV1

Caption: ER genomic pathway.Notes: (A) E2–ER activates gene expression through direct binding to specific ERE sequences, recruiting coactivators (CoAs) and histone acetyltransferases (HATs) (1); ER and E2 modulate gene expression through interactions with other transcription factors (TFs) (2); ER ligand-independent activation through receptor tyrosine kinase (RTK) signaling (3). (B) In breast cancer, the microenvironment containing fibroblasts and inflammatory and endothelial cells has a critical role in the initiation and progression of tumors, providing growth factors, cytokines, and chemokines that activate ER and upregulate its target genes. (C) ER nongenomic pathway. ER localizes at the cell membrane in caveolae, binds Cav1 and interacts with adaptor proteins/cSrc. This complex activates MAPK and PI3K–Akt pathways (1). E2/GPER at the cell membrane and endoplasmic reticulum activates cSrc signaling, releasing HB-EGF, which binds to EGFR and activates MAPK/PI3K–Akt pathways (2). ER associates with RTKs in response to E2 binding. E2–ER recruits additional coactivator molecules, leading to the activation of RTKs and the downstream kinase pathway (3).
Paper: The crossroads of breast cancer progression: insights into the modulation of major signaling pathways. Fernando J Velloso, et al. Onco Targets Ther. 2017;10:5491-5524. PMC5701508, F1
Pathway figure: The crossroads of breast cancer progression: insights into the modulation of major signaling pathways.
